Asulam: biotransformation pathway (enviPath, community package)

Asulam (methyl N-(4-aminophenyl) sulfonylcarbamate) is a colorless crystalline solid used as a herbicide to control grasses and weeds on sugarcane and non croplands. This herbicide is mainly formulated and applied as asulam sodium salt. Asulam is 0.5% soluble in water while its salt is two hundred times more soluble. The half life of asulam in topsoil is up to 6 weeks ([http://www.ncbi.nlm.nih.gov/pubmed/428664|Balba et al., 1979]). According to the Environmental Protection Agency (EPA Asulam Fact Sheet) and some scientific evidence ([http://www.ncbi.nlm.nih.gov/pubmed/1452156|Hu et al., 1992]), asulam is considered a low toxic herbicide. Human exposure to asulam is mainly through diet. The Code of Federal Regulations (40 CFR 180.360) established a tolerance level of 0.1 ppm of asulam in sugarcane, but no additional information is reported for other food products. According to the EPA, asulam and its metabolites cannot exceed 272 ppb in surface water. Aerobic degradation of asulam has been identified in Flavobacterium sp. ([http://www.ncbi.nlm.nih.gov/pubmed/701200|Walker, 1978]), Curtobacterium sp. and Pseudomonas sp. ([http://www.ncbi.nlm.nih.gov/pubmed/428664|Balba et al., 1979]). According to Balba, asulam is first transformed to sulfanilamide and then 4-aminobenzenesulfonate by two hydrolytic reactions. 4-Aminobenzenesulfonate is converted to 4-hydroxybenzenesulfonate and subsequent 1,2,4-benzenetriol by two oxidation reactions catalyzed by a monooxygenase and dioxygenase, respectively. 4-Aminobenzenesulfonate is also be converted to 4-Sulfocatechol via a deaminating dioxygenase. Intradiol cleavage of 4-sulfocatechol, lactonization, and subsequent hydrolysis forms maleylacetate ([http://www.ncbi.nlm.nih.gov/pubmed/9603860|Blumel et al., 1998]).

Transformation steps:
1. Asulam (COC(=O)NS(=O)(=O)C1=CC=C(C=C1)N) => Sulfanilamide (C1=C(C=CC(=C1)S(=O)(=O)N)N)
2. Sulfanilamide (C1=C(C=CC(=C1)S(=O)(=O)N)N) => 4-Aminobenzenesulfonate (C1=C(C=CC(=C1)S(=O)(=O)[O-])N)
3. 4-Aminobenzenesulfonate (C1=C(C=CC(=C1)S(=O)(=O)[O-])N) => 4-Sulfophenol (C1=C(C=CC(=C1)S(=O)(=O)[O-])O)
4. 4-Aminobenzenesulfonate (C1=C(C=CC(=C1)S(=O)(=O)[O-])N) => 4-Sulfocatechol (C1=C(C=C(C(=C1)O)O)S(=O)(=O)[O-])
5. 4-Sulfophenol (C1=C(C=CC(=C1)S(=O)(=O)[O-])O) => 4-Sulfocatechol (C1=C(C=C(C(=C1)O)O)S(=O)(=O)[O-])
6. 4-Sulfophenol (C1=C(C=CC(=C1)S(=O)(=O)[O-])O) => 1,2,4-Benzenetriol (C1=C(C=C(C(=C1)O)O)O)
7. 4-Sulfocatechol (C1=C(C=C(C(=C1)O)O)S(=O)(=O)[O-]) => 3-Sulfomuconate (C(=C/C(=O)[O-])/C(=C\C(=O)[O-])/S(=O)(=O)[O-])
8. 3-Sulfomuconate (C(=C/C(=O)[O-])/C(=C\C(=O)[O-])/S(=O)(=O)[O-]) => 4-Sulfomuconolactone (C1=CC(CC(=O)[O-])(OC1=O)S(=O)(=O)[O-])
9. 4-Sulfomuconolactone (C1=CC(CC(=O)[O-])(OC1=O)S(=O)(=O)[O-]) => Maleylacetate (C(=C/C(=O)[O-])/C(=O)CC(=O)[O-])